MNXR164550: reaction in the MetaNetX namespace

Reaction: a [reduced DsbG protein] (MNXM1134912) + S-hydroxy-L-cysteine residue (MNXM727627) = an [oxidized DsbG protein] (MNXM1134922) + [Protein]-L-cysteine (MNXM73306) + H2O (WATER)
Not balanced or not checked.

The same reaction in each source database:
- MetaCyc RXN-20018: a [reduced DsbG protein] + a [protein]-S-hydroxy-L-cysteine => an [oxidized DsbG protein] + a [protein]-L-cysteine + H2O
